# neurabin
KEGG ortholog K17551
Symbol: PPP1R9

Functional classification
* KEGG Orthology (KO) > Brite Hierarchies > Protein families: metabolism > Protein phosphatases and associated proteins
* KEGG Orthology (KO) > Brite Hierarchies > Protein families: signaling and cellular processes > Cytoskeleton proteins
* Protein phosphatases and associated proteins > Protein serine/threonine phosphatases > Phosphoprotein phosphatases (PPPs) > Protein phosphatase-1 > PP1-interacting proteins (PIPs)
* Cytoskeleton proteins > Eukaryotic cytoskeleton proteins > Actin filaments / Microfilaments > Actin-binding proteins > Cross-linking proteins

Genes in model organisms
* Homo sapiens (human): PPP1R9A, PPP1R9B
* Mus musculus (house mouse): Ppp1r9b, Ppp1r9a
* Drosophila melanogaster (fruit fly): Spn
* Caenorhabditis elegans (nematode): nab-1
* Rattus norvegicus (rat): Ppp1r9a, Ppp1r9b
* Danio rerio (zebrafish): ppp1r9alb, ppp1r9bb, ppp1r9ba, ppp1r9a, ppp1r9ala

Cross-references
* GO: 0004864

References
* Sagara M et al. Asef2 and Neurabin2 cooperatively regulate actin cytoskeletal organization and are involved in HGF-induced cell migration. Oncogene 28:1357-65 (2009) doi:10.1038/onc.2008.478
